PTPN18: innate immunity interactions
Curated in InnateDB. Organism: Homo sapiens.

EGR1 interacts with PTPN18 (physical association; PTPN18 dna). chromatin immunoprecipitation assay, lymphocyte, chronic myeloid leukemia cell line, PMID 20690147